Mylip (MGI:MGI:2388271)
GO-CAM causal activity model. Organism: Mus musculus.

Annotated activities:
- Mylip has ubiquitin protein ligase activity; input Ldlr [mutant phenotype: PMID 19520913]
- Mylip has ubiquitin protein ligase activity [sequence orthology: GO_REF:0000008]